Regulon: SMc04260 regulon
Species: Rhizobium leguminosarum bv. viciae 3841
Database: RegPrecise 3
Biological process: Sugar utilization
Regulator family: LacI
Regulator locus tag: RL2797
Regulog: SMc04260 - Rhizobiales
Regulator type: Transcription factor
Regulation mode: repressor
Size: 9 genes in 3 operons
Method: comparative genomics reconstruction; positions are relative to the first gene's start codon

Regulated operons:
Operon SMc04259-SMc04258-SMc04257-SMc04256-RL2792-COG1082-COG0673
  Site: TTCCGGCAACGTTTCAGTGA at -33 (score 5.4)
  SMc04259 (RL2796): Sugar ABC transporter, substrate-binding protein
  SMc04258 (RL2795): Sugar ABC transporter, inner membrane protein
  SMc04257 (RL2794): Sugar ABC transporter, inner membrane protein
  SMc04256 (RL2793): Sugar ABC transporter, ATP-binding protein
  RL2792: Beta-mannosidase (EC 3.2.1.25)
  COG1082 (RL2791): Sugar phosphate isomerases/epimerases
  COG0673 (RL2790): Predicted dehydrogenases and related proteins
Operon bglSch
  Site: CTCCTGCAACGTTGCAGTTT at -102 (score 5.7)
  bglSch (RL4168): Beta-glucosidase
Operon SMc04260
  Site: CTACTGTATCGTTACAGATT at -119 (score 5.6)
  SMc04260 (RL2797): Transcriptional regulator, LacI family
